cut12
Schizosaccharomyces pombe, Gene Ontology annotations (PomBase)

Regulator gene: SPBC649.05, protein Cut12

Activated targets (1):
- plo1 (SPAC23C11.16), Polo kinase Plo1: target of protein kinase activator activity, experiment, PMID 12815070
